Ortholog: putrescine:ornithine antiporter
KEGG ortholog K03756
Symbol: potE

Functional classification
- KEGG Orthology (KO) > Brite Hierarchies > Protein families: signaling and cellular processes > Transporters
- Transporters > Other transporters > Electrochemical potential-driven transporters

Genes in model organisms
- Escherichia coli K-12 MG1655: potE

Cross-references
- COG: COG0531
- TC: 2.A.3.2

References
- Jack DL et al. The amino acid/polyamine/organocation (APC) superfamily of transporters specific for amino acids, polyamines and organocations. Microbiology 146 ( Pt 8):1797-814 (2000) doi:10.1099/00221287-146-8-1797
- Kashiwagi K et al. Excretion and uptake of putrescine by the PotE protein in Escherichia coli. J Biol Chem 272:6318-23 (1997) PMID:9045651
